MNXR163156: Transport of TyrValMet, Extracellular

Reaction: PMF (MNXM01) [side 1] + Tyrosyl-Valyl-Methionine (MNXM744970) [side 1] = PMF (MNXM01) [side 2] + Tyrosyl-Valyl-Methionine (MNXM744970) [side 2]
Mass and charge balanced. Transport between compartments.
Compounds:
- PMF (MNXM01; mnx:PMF), H, charge 1, SMILES [H+]
- Tyrosyl-Valyl-Methionine (MNXM744970; biggM:tyrvalmet), C19H29N3O5S, charge 0, SMILES CSCC[C@@H](NC(=O)[C@@H](NC(=O)[C@H](N)CC1=CC=C(O)C=C1)C(C)C)C(=O)O

The same reaction in each source database:
- BiGG TYRVALMETt (Transport of TyrValMet, Extracellular): H+ [cytosol] + Tyrosyl-Valyl-Methionine [cytosol] = H+ [extracellular] + Tyrosyl-Valyl-Methionine [extracellular]
- VMH TYRVALMETt: h [extracellular] + Tyrosyl-Valyl-Methionine [extracellular] => h [cytosol] + Tyrosyl-Valyl-Methionine [cytosol]
